EC 5.1.3.29: L-fucose mutarotase

Other names: fucose 1-epimerase; type-2 mutarotase
Class: Isomerases (EC 5.-.-.-) > Racemases and epimerases (EC 5.1.-.-) > Acting on carbohydrates and derivatives (EC 5.1.3.-)
Reaction catalysed:
- alpha-L-fucose = beta-L-fucose
Rhea reactions: alpha-L-fucose = beta-L-fucose (RHEA:25580)
Comments:
- This enzyme shows no 1-epimerase activity with D-glucose, L-rhamnose and D-fucose (cf. EC 5.1.3.3).
- Formerly EC 5.1.3.n2.
Pathways recorded on its proteins:
- Carbohydrate metabolism; L-fucose metabolism (58)

Swiss-Prot proteins (60 in 60 organisms):
- Actinobacillus pleuropneumoniae serotype 3 (strain JL03): fucU (B0BSB3)
- Actinobacillus pleuropneumoniae serotype 5b (strain L20): fucU (A3N2Y4)
- Actinobacillus pleuropneumoniae serotype 7 (strain AP76): fucU (B3H2T2)
- Bos taurus (Bovine): FUOM (Q0P563)
- Citrobacter koseri (strain ATCC BAA-895 / CDC 4225-83 / SGSC4696): fucU (A8AP17)
- Danio rerio (Zebrafish) (Brachydanio rerio): fuom (Q7ZZ03)
- Escherichia coli (strain 55989 / EAEC): fucU (B7LEY4)
- Escherichia coli (strain ATCC 8739 / DSM 1576 / NBRC 3972 / NCIMB 8545 / WDCM 00012 / Crooks): fucU (B1IU37)
- Escherichia coli (strain K12 / DH10B): fucU (B1XDL3)
- Escherichia coli (strain K12 / MC4100 / BW2952): fucU (C4ZZV9)
- Escherichia coli (strain K12): fucU (P0AEN8)
- Escherichia coli (strain SE11): fucU (B6I6K2)
- Escherichia coli (strain SMS-3-5 / SECEC): fucU (B1LQZ8)
- Escherichia coli (strain UTI89 / UPEC): fucU (Q1R7N6)
- Escherichia coli O127:H6 (strain E2348/69 / EPEC): fucU (B7UHM0)
- Escherichia coli O139:H28 (strain E24377A / ETEC): fucU (A7ZQP8)
- Escherichia coli O157:H7: fucU (P0AEP0)
- Escherichia coli O157:H7 (strain EC4115 / EHEC): fucU (B5Z4C4)
- Escherichia coli O17:K52:H18 (strain UMN026 / ExPEC): fucU (B7N738)
- Escherichia coli O1:K1 / APEC: fucU (A1AEZ1)
- Escherichia coli O45:K1 (strain S88 / ExPEC): fucU (B7MLC5)
- Escherichia coli O6:H1 (strain CFT073 / ATCC 700928 / UPEC): fucU (P0AEN9)
- Escherichia coli O6:K15:H31 (strain 536 / UPEC): fucU (Q0TE55)
- Escherichia coli O7:K1 (strain IAI39 / ExPEC): fucU (B7NVV2)
- Escherichia coli O8 (strain IAI1): fucU (B7LXM0)
- Escherichia coli O81 (strain ED1a): fucU (B7MZA0)
- Escherichia coli O9:H4 (strain HS): fucU (A8A3T9)
- Glaesserella parasuis serovar 5 (strain SH0165) (Haemophilus parasuis): fucU (B8F6Y2)
- Haemophilus influenzae (strain 86-028NP): fucU (Q4QMI4)
- Haemophilus influenzae (strain ATCC 51907 / DSM 11121 / KW20 / Rd): fucU (P44778)
- Haemophilus influenzae (strain PittEE): fucU (A5UAS6)
- Haemophilus influenzae (strain PittGG): fucU (A5UHL6)
- Histophilus somni (strain 129Pt) (Haemophilus somnus): fucU (Q0I5M5)
- Histophilus somni (strain 2336) (Haemophilus somnus): fucU (B0US22)
- Homo sapiens (Human): FUOM (A2VDF0)
- Klebsiella pneumoniae subsp. pneumoniae (strain ATCC 700721 / MGH 78578): fucU (A6TD85)
- Klebsiella variicola (strain 342) (Klebsiella pneumoniae): fucU (B5XUY2)
- Mus musculus (Mouse): Fuom (Q8R2K1)
- Salmonella agona (strain SL483): fucU (B5F4S5)
- Salmonella arizonae (strain ATCC BAA-731 / CDC346-86 / RSK2980): fucU (A9MSA4)
- Salmonella choleraesuis (strain SC-B67): fucU (Q57KD8)
- Salmonella dublin (strain CT_02021853): fucU (B5FTY3)
- Salmonella enteritidis PT4 (strain P125109): fucU (B5QWR2)
- Salmonella gallinarum (strain 287/91 / NCTC 13346): fucU (B5RDV6)
- Salmonella heidelberg (strain SL476): fucU (B4TGN5)
- Salmonella newport (strain SL254): fucU (B4T4X3)
- Salmonella paratyphi A (strain AKU_12601): fucU (B5BF33)
- Salmonella paratyphi A (strain ATCC 9150 / SARB42): fucU (Q5PEK7)
- Salmonella paratyphi B (strain ATCC BAA-1250 / SPB7): fucU (A9N2J4)
- Salmonella paratyphi C (strain RKS4594): fucU (C0PXG7)
- Salmonella schwarzengrund (strain CVM19633): fucU (B4TUJ9)
- Salmonella typhi: fucU (Q8Z427)
- Salmonella typhimurium (strain LT2 / SGSC1412 / ATCC 700720): fucU (Q8ZMC4)
- Shigella boydii serotype 18 (strain CDC 3083-94 / BS512): fucU (B2TZD0)
- Shigella boydii serotype 4 (strain Sb227): fucU (Q31XI7)
- Shigella dysenteriae serotype 1 (strain Sd197): fucU (Q32CB4)
- Shigella flexneri: fucU (Q83QC7)
- Shigella flexneri serotype 5b (strain 8401): fucU (Q0T156)
- Shigella sonnei (strain Ss046): fucU (Q3YY53)
- Xanthomonas campestris pv. campestris (strain ATCC 33913 / DSM 3586 / NCPPB 528 / LMG 568 / P 25): XCC4070 (Q8P3K1)
